pentose phosphate pathway (oxidative branch) I (MetaCyc pathway; reactions matched in BKMS-react)

- glucose-6-phosphate dehydrogenase [NAD(P)+] (EC 1.1.1.363) [Homo sapiens H6PD; Mus musculus H6pd]; glucose 1-dehydrogenase [NAD(P)+] (EC 1.1.1.47) [Homo sapiens H6PD; Mus musculus H6pd; Escherichia coli K-12 ygfF; Bacillus subtilis subsp. subtilis str. 168 ycdF, gdh]; glucose-6-phosphate dehydrogenase (NADP+) (EC 1.1.1.49) [Homo sapiens G6PD; Mus musculus G6pdx, G6pd2; Saccharomyces cerevisiae S288C ZWF1; Escherichia coli K-12 zwf; Arabidopsis thaliana G6PD1, G6PD2, G6PD3, G6PD5, G6PD6; Bacillus subtilis subsp. subtilis str. 168 zwf]: D-glucose 6-phosphate + NADP+ = 6-phospho-D-glucono-1,5-lactone + NADPH + H+
   note: natural substrates
   ids: KEGG R00835; MetaCyc GLU6PDEHYDROG-RXN,RXN-14819; SABIO-RK 1176,6509; BRENDA BR29312
- 6-phosphogluconolactonase (EC 3.1.1.31) [Homo sapiens PGLS, H6PD; Mus musculus Pgls, H6pd; Saccharomyces cerevisiae S288C SOL3, SOL4; Escherichia coli K-12 pgl; Arabidopsis thaliana PGL1, PGL2, PGL3, PGL4, PGL5; Bacillus subtilis subsp. subtilis str. 168 pgl]: 6-phospho-D-glucono-1,5-lactone + H2O = 6-phospho-D-gluconate
   note: natural substrates
   ids: KEGG R02035; MetaCyc 6PGLUCONOLACT-RXN; SABIO-RK 109; BRENDA BR10654
- phosphogluconate dehydrogenase [NAD(P)+-dependent, decarboxylating] (EC 1.1.1.351); phosphogluconate dehydrogenase (NADP+-dependent, decarboxylating) (EC 1.1.1.44) [Homo sapiens PGD; Mus musculus Pgd; Saccharomyces cerevisiae S288C GND1, GND2; Escherichia coli K-12 gnd; Arabidopsis thaliana PGD1, PGD2, PGD3; Bacillus subtilis subsp. subtilis str. 168 gndA]: 6-phospho-D-gluconate + NADP+ = D-ribulose 5-phosphate + CO2 + NADPH + H+
   note: NAD+ (see R10221); natural substrates
   ids: KEGG R01528; MetaCyc 6PGLUCONDEHYDROG-RXN,RXN-9952; SABIO-RK 108; BRENDA BR29307
Gene names in square brackets are Swiss-Prot proteins with that EC number.